Thiamine diphosphate biosynthesis in Dictyoglomus thermophilum (strain ATCC 35947 / DSM 3960 / H-6-12)

Class: Cofactor biosynthesis

Sub-pathway: thiamine phosphate from 4-amino-2-methyl-5-diphosphomethylpyrimidine and 4-methyl-5-(2-phosphoethyl)-thiazole
Step 1 of 1: Thiamine-phosphate synthase, gene thiE (DICTH_1552), UniProt B5YA97, EC 2.5.1.3
  2-[(2R,5Z)-2-carboxy-4-methylthiazol-5(2H)-ylidene]ethyl phosphate + 4-amino-2-methyl-5-(diphosphooxymethyl)pyrimidine + 2 H(+) = thiamine phosphate + CO2 + diphosphate [RHEA:47844]
  2-(2-carboxy-4-methylthiazol-5-yl)ethyl phosphate + 4-amino-2-methyl-5-(diphosphooxymethyl)pyrimidine + 2 H(+) = thiamine phosphate + CO2 + diphosphate [RHEA:47848]
  4-methyl-5-(2-phosphooxyethyl)-thiazole + 4-amino-2-methyl-5-(diphosphooxymethyl)pyrimidine + H(+) = thiamine phosphate + diphosphate [RHEA:22328]
  Cofactors: Mg(2+)
  Evidence for the pathway: by sequence model
